Reaction catalysed:
- ITP + H2O = IDP + phosphate + H(+)
- XTP + H2O = XDP + phosphate + H(+)
Rhea reactions: ITP + H2O = IDP + phosphate + H(+) (RHEA:28330); XTP + H2O = XDP + phosphate + H(+) (RHEA:28406)
Cofactors recorded on its proteins: Mg(2+) (87), Mn(2+) (87)
Pathways recorded on its proteins:
- Cofactor biosynthesis; coenzyme A biosynthesis (2)

Swiss-Prot proteins (87 in 87 organisms):
- Aeropyrum pernix (strain ATCC 700893 / DSM 11879 / JCM 9820 / NBRC 100138 / K1): APE_0788.1 (Q9YDY1)
- Aliivibrio fischeri (strain ATCC 700601 / ES114) (Vibrio fischeri): VF_0560 (Q5E7E1)
- Aliivibrio fischeri (strain MJ11) (Vibrio fischeri): VFMJ11_0572 (B5FAQ4)
- Archaeoglobus fulgidus (strain ATCC 49558 / DSM 4304 / JCM 9628 / NBRC 100126 / VC-16): AF_0901 (O29361)
- Caldivirga maquilingensis (strain ATCC 700844 / DSM 13496 / JCM 10307 / IC-167): Cmaq_0122 (A8MA42)
- Citrobacter koseri (strain ATCC BAA-895 / CDC 4225-83 / SGSC4696): CKO_03392 (A8ALW2)
- Cronobacter sakazakii (strain ATCC BAA-894) (Enterobacter sakazakii): ESA_03344 (A7MIJ1)
- Enterobacter cloacae: P39431
- Enterobacter sp. (strain 638): Ent638_0555 (A4W6B2)
- Erwinia tasmaniensis (strain DSM 17950 / CFBP 7177 / CIP 109463 / NCPPB 4357 / Et1/99): ETA_06920 (B2VH10)
- Escherichia coli (strain 55989 / EAEC): yjjX (B7LEP0)
- Escherichia coli (strain ATCC 8739 / DSM 1576 / NBRC 3972 / NCIMB 8545 / WDCM 00012 / Crooks): yjjX (B1IS25)
- Escherichia coli (strain K12 / DH10B): yjjX (B1XFK4)
- Escherichia coli (strain K12 / MC4100 / BW2952): yjjX (C4ZT76)
- Escherichia coli (strain K12): yjjX (P39411)
- Escherichia coli (strain SE11): yjjX (B6I6P2)
- Escherichia coli O127:H6 (strain E2348/69 / EPEC): yjjX (B7UR24)
- Escherichia coli O157:H7: yjjX (Q8XB14)
- Escherichia coli O45:K1 (strain S88 / ExPEC): yjjX (B7MNK3)
- Escherichia coli O6:H1 (strain CFT073 / ATCC 700928 / UPEC): yjjX (Q8FA41)
- Halalkalibacterium halodurans (strain ATCC BAA-125 / DSM 18197 / FERM 7344 / JCM 9153 / C-125) (Bacillus halodurans): BH3256 (Q9K7V3)
- Klebsiella aerogenes (Enterobacter aerogenes): P39430
- Klebsiella pneumoniae subsp. pneumoniae (strain ATCC 700721 / MGH 78578): KPN78578_47680 (A6TI08)
- Klebsiella variicola (strain 342) (Klebsiella pneumoniae): KPK_4766 (B5Y265)
- Korarchaeum cryptofilum (strain OPF8): Kcr_1102 (B1L5W9)
- Methanocaldococcus jannaschii (strain ATCC 43067 / DSM 2661 / JAL-1 / JCM 10045 / NBRC 100440) (Methanococcus jannaschii): MJ0261 (Q57709)
- Methanocella arvoryzae (strain DSM 22066 / NBRC 105507 / MRE50): UNCMA_17840 (Q0W5C7)
- Methanopyrus kandleri (strain AV19 / DSM 6324 / JCM 9639 / NBRC 100938): MK1503 (Q8TV89)
- Methanothermobacter thermautotrophicus (strain ATCC 29096 / DSM 1053 / JCM 10044 / NBRC 100330 / Delta H) (Methanobacterium thermoautotrophicum): MTH_1897 (O27919)
- Oceanobacillus iheyensis (strain DSM 14371 / CIP 107618 / JCM 11309 / KCTC 3954 / HTE831): OB2237 (Q8EP79)
- Pectobacterium atrosepticum (strain SCRI 1043 / ATCC BAA-672) (Erwinia carotovora subsp. atroseptica): ECA3898 (Q6D0A1)
- Pectobacterium carotovorum subsp. carotovorum (strain PC1): PC1_3675 (C6DF26)
- Photobacterium profundum (strain SS9): PBPRA0643 (Q6LUG1)
- Photorhabdus laumondii subsp. laumondii (strain DSM 15139 / CIP 105565 / TT01) (Photorhabdus luminescens subsp. laumondii): plu0558 (Q7N901)
- Proteus mirabilis (strain HI4320): PMI3715 (B4EY51)
- Pyrobaculum aerophilum (strain ATCC 51768 / DSM 7523 / JCM 9630 / CIP 104966 / NBRC 100827 / IM2): PAE2808 (Q8ZUF6)
- Pyrobaculum arsenaticum (strain DSM 13514 / JCM 11321 / PZ6): Pars_0872 (A4WJ90)
- Pyrobaculum calidifontis (strain DSM 21063 / JCM 11548 / VA1): Pcal_1315 (A3MVS2)
- Pyrobaculum islandicum (strain DSM 4184 / JCM 9189 / GEO3): Pisl_1392 (A1RUC0)
- Pyrobaculum neutrophilum (strain DSM 2338 / JCM 9278 / NBRC 100436 / V24Sta) (Thermoproteus neutrophilus): Tneu_1859 (B1YBH2)
- Saccharolobus islandicus (strain L.S.2.15 / Lassen #1) (Sulfolobus islandicus): LS215_0048 (C3MJC4)
- Saccharolobus islandicus (strain M.14.25 / Kamchatka #1) (Sulfolobus islandicus): M1425_0048 (C3MTQ6)
- Saccharolobus islandicus (strain M.16.27) (Sulfolobus islandicus): M1627_0048 (C3N0B6)
- Saccharolobus islandicus (strain M.16.4 / Kamchatka #3) (Sulfolobus islandicus): M164_0048 (C4KJG4)
- Saccharolobus islandicus (strain Y.G.57.14 / Yellowstone #1) (Sulfolobus islandicus): YG5714_0048 (C3N7X4)
- Saccharolobus islandicus (strain Y.N.15.51 / Yellowstone #2) (Sulfolobus islandicus): YN1551_0048 (C3NJ80)
- Saccharolobus solfataricus (strain ATCC 35092 / DSM 1617 / JCM 11322 / P2) (Sulfolobus solfataricus): SSO2230 (Q97WI6)
- Salmonella agona (strain SL483): yjjX (B5F542)
- Salmonella arizonae (strain ATCC BAA-731 / CDC346-86 / RSK2980): yjjX (A9MR95)
- Salmonella choleraesuis (strain SC-B67): yjjX (Q57G27)
- Salmonella dublin (strain CT_02021853): yjjX (B5FTD8)
- Salmonella enteritidis PT4 (strain P125109): yjjX (B5R3B6)
- Salmonella gallinarum (strain 287/91 / NCTC 13346): yjjX (B5R9W2)
- Salmonella heidelberg (strain SL476): yjjX (B4TH17)
- Salmonella newport (strain SL254): yjjX (B4T4I8)
- Salmonella paratyphi A (strain AKU_12601): yjjX (B5BAL0)
- Salmonella paratyphi A (strain ATCC 9150 / SARB42): yjjX (Q5PK30)
- Salmonella paratyphi B (strain ATCC BAA-1250 / SPB7): yjjX (A9N7F4)
- Salmonella paratyphi C (strain RKS4594): yjjX (C0Q8F4)
- Salmonella schwarzengrund (strain CVM19633): yjjX (B4TU54)
- Salmonella typhimurium (strain LT2 / SGSC1412 / ATCC 700720): yjjX (P39432)
- Serratia proteamaculans (strain 568): Spro_0677 (A8G9J3)
- Shewanella baltica (strain OS185): Shew185_3554 (A6WS92)
- Shewanella baltica (strain OS195): Sbal195_3676 (A9L1P1)
- Shewanella oneidensis (strain ATCC 700550 / JCM 31522 / CIP 106686 / LMG 19005 / NCIMB 14063 / MR-1): SO_0917 (Q8EIC6)
- Shewanella sp. (strain ANA-3): Shewana3_3367 (A0L0M2)
- Shewanella sp. (strain MR-4): Shewmr4_0759 (Q0HM78)
- Shewanella sp. (strain MR-7): Shewmr7_3264 (Q0HRK8)
- Sulfurisphaera tokodaii (strain DSM 16993 / JCM 10545 / NBRC 100140 / 7) (Sulfolobus tokodaii): STK_21250 (Q96YP8)
- Thermococcus kodakarensis (strain ATCC BAA-918 / JCM 12380 / KOD1) (Pyrococcus kodakaraensis (strain KOD1)): TK1747 (Q5JJ32)
- Thermoplasma acidophilum (strain ATCC 25905 / DSM 1728 / JCM 9062 / NBRC 15155 / AMRC-C165): coaD (Q9HIY2)
- Thermoplasma volcanium (strain ATCC 51530 / DSM 4299 / JCM 9571 / NBRC 15438 / GSS1): coaD (Q97BQ0)
- Vibrio cholerae serotype O1 (strain ATCC 39315 / El Tor Inaba N16961): VC_0702 (Q9KU27)
- Vibrio cholerae serotype O1 (strain M66-2): VCM66_0660 (C3LSV6)
- Vibrio parahaemolyticus serotype O3:K6 (strain RIMD 2210633): VP0554 (Q87S70)
- Vibrio vulnificus (strain CMCP6): VV1_0488 (Q8DEU6)
- Vibrio vulnificus (strain YJ016): VV0708 (Q7MNK7)
- Yersinia enterocolitica serotype O:8 / biotype 1B (strain NCTC 13174 / 8081): YE0591 (A1JJB7)
- Yersinia pestis: YPO0454 (Q8ZIP1)
- Yersinia pestis (strain Pestoides F): YPDSF_3180 (A4TQH6)
- Yersinia pestis bv. Antiqua (strain Angola): YpAngola_A0816 (A9R033)
- Yersinia pestis bv. Antiqua (strain Antiqua): YPA_4045 (Q1C0L6)
- Yersinia pestis bv. Antiqua (strain Nepal516): YPN_0325 (Q1CMX3)
- Yersinia pseudotuberculosis serotype I (strain IP32953): YPTB0597 (Q66EU4)
- Yersinia pseudotuberculosis serotype IB (strain PB1/+): YPTS_0619 (B2K3K4)
- Yersinia pseudotuberculosis serotype O:1b (strain IP 31758): YpsIP31758_3483 (A7FMF9)
- Yersinia pseudotuberculosis serotype O:3 (strain YPIII): YPK_3611 (B1JL21)

This is EC 3.6.1.73, inosine/xanthosine triphosphatase.
Class: Hydrolases (EC 3.-.-.-) > Acting on acid anhydrides (EC 3.6.-.-) > In phosphorus-containing anhydrides (EC 3.6.1.-)
Comments:
- The enzyme, characterized from the bacterium Escherichia coli, preferentially hydrolyzes inosine triphosphate and xanthosine triphosphate, which are formed by oxidative deamination damage.
- By hydrolyzing these damaged nucleotides, the enzyme prevents their incorporation into RNA.
